Organism: Citrifermentans bemidjiense (strain ATCC BAA-1014 / DSM 16622 / JCM 12645 / Bem) (Geobacter bemidjiensis)

Sub-pathway: L-valine from pyruvate
Step 3 of 4: Dihydroxy-acid dehydratase, gene ilvD (Gbem_2747), UniProt B5EHV2, EC 4.2.1.9
  (2R)-2,3-dihydroxy-3-methylbutanoate => 3-methyl-2-oxobutanoate + H2O [RHEA:24809]
  (2R,3R)-2,3-dihydroxy-3-methylpentanoate => (S)-3-methyl-2-oxopentanoate + H2O [RHEA:27694]
  Cofactors: [2Fe-2S] cluster, Mg(2+)
  Function: Functions in the biosynthesis of branched-chain amino acids. Catalyzes the dehydration of (2R,3R)-2,3-dihydroxy-3-methylpentanoate (2,3-dihydroxy-3-methylvalerate) into 2-oxo-3-methylpentanoate (2-oxo-3-methylvalerate) and of (2R)-2,3-dihydroxy-3-methylbutanoate (2,3-dihydroxyisovalerate) into 2-oxo-3-methylbutanoate (2-oxoisovalerate), the penultimate precursor to L-isoleucine and L-valine, respectively.
  Evidence for the pathway: by sequence model

Pathway: L-valine biosynthesis (amino-acid biosynthesis) in Citrifermentans bemidjiense (strain ATCC BAA-1014 / DSM 16622 / JCM 12645 / Bem) (Geobacter bemidjiensis).
